RHEA:48444: long chain 1,2-diacyl-3-O-beta-D-galactosyl-sn-glycerol + H2O = long chain 2-acyl-3-O-beta-D-galactosyl-sn-glycerol + a fatty acid + H(+)

Left side:
- long chain 1,2-diacyl-3-O-beta-D-galactosyl-sn-glycerol [3-(β-D-galactosyl)-1,2-bis(long-chain acyl)-sn-glycerol]: CHEBI:90477; formula C11H16O10R2, charge 0; SMILES *C(=O)OC[C@H](CO[C@@H]1O[C@H](CO)[C@H](O)[C@H](O)[C@H]1O)OC(*)=O
- H2O [water]: CHEBI:15377; formula H2O, charge 0; SMILES O
Right side:
- long chain 2-acyl-3-O-beta-D-galactosyl-sn-glycerol [3-(β-D-galactosyl)-2-mono(long-chain acyl)-sn-glycerol]: CHEBI:90475; formula C10H17O9R, charge 0; SMILES [1*]C(=O)O[C@H](CO)CO[C@@H]1O[C@H](CO)[C@H](O)[C@H](O)[C@H]1O
- a fatty acid [fatty acid anion]: CHEBI:28868; formula CO2R, charge -1; SMILES *C(=O)[O-]
- H(+) [hydron]: CHEBI:15378; formula H, charge 1; SMILES [H+]
Reaction SMILES (left to right): *C(=O)OC[C@H](CO[C@@H]1O[C@H](CO)[C@H](O)[C@H](O)[C@H]1O)OC(*)=O.[H]O[H]>>[1*]C(=O)O[C@H](CO)CO[C@@H]1O[C@H](CO)[C@H](O)[C@H](O)[C@H]1O.*C(=O)[O-].[H+]
Status: approved, chemically balanced.

Literature: PMID:6691999
